Pathway figure: Novel functions of the Arabidopsis transcription factor TCP5 in petal development and ethylene biosynthesis
Paper: Novel functions of the Arabidopsis transcription factor TCP5 in petal development and ethylene biosynthesis. Sam W. van Es, et al. Plant J. 2018 Jun;94(5):867-879. PMC6001666, Figure 2
Text mining of the figure suggests these Homo sapiens genes: ACACA, ETF1, MET, EBF2, ACACB, ACO2, EDF1

Caption: Over‐representation of ethylene signalling genes among the differentially expressed genes.(a), (b) Hormone related Gene Ontology (GO) terms for (a) differentially expressed genes after 2 h induction (T0–2) and (b) differentially expressed genes after 8 h induction (T2–8). The colour bar in (a) and (b) indicates significance levels for the GO categories (FDR < 0.05), The circle size represents the number of genes present for a particular GO term. In the case of, for example, response to ethylene biosynthesis, the size corresponds to 12 and 17 genes, respectively.(c) Differentially expressed genes in the ethylene biosynthesis and signalling pathway in either the first time point (T0–2) or the second (T2–8); lines indicate that, for example, ACS2 is a 1‐amino‐cyclopropane‐1‐carboxylate (ACC) synthase and link the different gene classes to individual genes in that class showing differential expression. SAM, S′‐adenosyl‐l‐methionine; MET, methionine.
